FKBP3: innate immunity interactions
Curated in InnateDB. Organism: Homo sapiens.

- Phosphorylation of FKBP3 by SRPK1 (phosphorylation reaction; SRPK1 as enzyme, FKBP3 as enzyme target). protein kinase assay, PMID 23602568